Organism: Bacillus thuringiensis subsp. konkukian (strain 97-27)

Sub-pathway: D-ribose 5-phosphate from beta-D-ribopyranose
Step 1 of 2: D-ribose pyranase, gene rbsD (BT9727_0577), UniProt Q6HNE8, EC 5.4.99.62
  beta-D-ribopyranose = beta-D-ribofuranose [RHEA:25432]
  Location: Cytoplasm
  Function: Catalyzes the interconversion of beta-pyran and beta-furan forms of D-ribose.
  Evidence for the pathway: by sequence model

Pathway: D-ribose degradation (carbohydrate metabolism) in Bacillus thuringiensis subsp. konkukian (strain 97-27).
